Pathway figure: EGFR pathway and its main downstream effectors, PI3K/AKT and KRAS/BRAF/MEK/MERK.Notes: Activated AKT and MEK/MERK can induce cancer cell proliferation and invasion
Paper: Molecularly targeted drugs for metastatic colorectal cancer. Ying-dong Cheng, et al. Drug Des Devel Ther. 2013;7:1315-1322. PMC3817019, F2
Candidate Homo sapiens genes, from OCR of the figure and alias matching: EGFR, KRAS, BRAF

Caption: An overview of the EGFR pathway and its main downstream effectors, PI3K/AKT and KRAS/BRAF/MEK/MERK.Notes: Activated AKT and MEK/MERK can induce cancer cell proliferation and invasion. In addition, activated AKT can induce cancer stem cell renewal and differentiation. Anti-EGFR mAbs, such as cetuximab or panitumumab, can bind EGFR and block its function.Abbreviations: EGFR, epidermal growth factor receptor; mAb, monoclonal antibody; CSC, cancer stem cell.
